Organism: Yersinia pestis (strain Pestoides F)

Sub-pathway: L-methionine from L-homocysteine (MetE route)
Step 1 of 1: 5-methyltetrahydropteroyltriglutamate--homocysteine methyltransferase, gene metE (YPDSF_3405), UniProt A4TR46, EC 2.1.1.14
  5-methyltetrahydropteroyltri-L-glutamate + L-homocysteine = tetrahydropteroyltri-L-glutamate + L-methionine [RHEA:21196]
  Cofactors: Zn(2+)
  Evidence for the pathway: by sequence model

Sub-pathway: O-succinyl-L-homoserine from L-homoserine
Step 1 of 1: Homoserine O-succinyltransferase, gene metAS (YPDSF_0171), UniProt A4TH30, EC 2.3.1.46
  L-homoserine + succinyl-CoA = O-succinyl-L-homoserine + CoA [RHEA:22008]
  Location: Cytoplasm
  Evidence for the pathway: by sequence model

Pathway: L-methionine biosynthesis via de novo pathway (amino-acid biosynthesis) in Yersinia pestis (strain Pestoides F).
